MNXR155713: 2,4-dienoyl-CoA reductase (NADPH) (16:4(2E,4Z,7Z,10Z))

Reaction: (2E,4Z,7Z,10Z)-hexadecatetraenoyl-CoA (MNXM1093103) + NADPH (MNXM738702) = (3E,7Z,10Z)-hexadecatrienoyl-CoA (MNXM1093114) + NADP(+) (MNXM5)
Not balanced or not checked.
Compounds:
- (2E,4Z,7Z,10Z)-hexadecatetraenoyl-CoA (MNXM1093103; biggM:hd24710coa)
- NADPH (MNXM738702; chebi:57783), C21H26N7O17P3, charge -4, SMILES NC(=O)C1=CN([C@@H]2O[C@H](COP(=O)([O-])OP(=O)([O-])OC[C@H]3O[C@@H](N4C=NC5=C4N=CN=C5N)[C@H](OP(=O)([O-])[O-])[C@@H]3O)[C@@H](O)[C@H]2O)C=CC1
- (3E,7Z,10Z)-hexadecatrienoyl-CoA (MNXM1093114; biggM:hd3710coa)
- NADP(+) (MNXM5; chebi:58349), C21H25N7O17P3, charge -3, SMILES NC(=O)C1=CC=C[N+]([C@@H]2O[C@H](COP(=O)([O-])OP(=O)([O-])OC[C@H]3O[C@@H](N4C=NC5=C4N=CN=C5N)[C@H](OP(=O)([O-])[O-])[C@@H]3O)[C@@H](O)[C@H]2O)=C1

The same reaction in each source database:
- BiGG DECOAR164_2E4Z7Z10Z_m (2,4-dienoyl-CoA reductase (NADPH) (16:4(2E,4Z,7Z,10Z))): Nicotinamide adenine dinucleotide phosphate + (3E,7Z,10Z)-hexadecatrienoyl-CoA = H+ + Nicotinamide adenine dinucleotide phosphate - reduced + (2E,4Z,7Z,10Z)-hexadecatetraenoyl-CoA
- BiGG DECOAR164_2E4Z7Z10Z_x (2,4-dienoyl-CoA reductase (NADPH) (16:4(2E,4Z,7Z,10Z))): Nicotinamide adenine dinucleotide phosphate + (3E,7Z,10Z)-hexadecatrienoyl-CoA = H+ + Nicotinamide adenine dinucleotide phosphate - reduced + (2E,4Z,7Z,10Z)-hexadecatetraenoyl-CoA
